# S-adenosyl-L-methionine:mRNA (guanine-N7-)-methyltransferase
KEGG reaction R03805

Equation
S-Adenosyl-L-methionine + G(5')pppPur-mRNA + H+ <=> S-Adenosyl-L-homocysteine + m7G(5')pppR-mRNA

Compounds
  S-Adenosyl-L-methionine (C00019, C15H22N6O5S)
  S-Adenosyl-L-homocysteine (C00021, C14H20N6O5S)
  H+ (C00080, H)
  G(5')pppPur-mRNA (C02031, C20H31N5O23P4R(R1)(C5H8O6PR)n)
  m7G(5')pppR-mRNA (C02339, C21H34N5O23P4R(R1)(C5H8O6PR)n)

Substrate-product pairs
  S-Adenosyl-L-methionine / S-Adenosyl-L-homocysteine (RC00003)
  G(5')pppPur-mRNA / m7G(5')pppR-mRNA (RC00336)

Enzymes
  mRNA (guanine-N7)-methyltransferase (EC 2.1.1.56)

Orthologs
  mRNA (guanine-N7-)-methyltransferase (RNMT, K00565): human RNMT; budding yeast ABD1; Arabidopsis AT3G20650, AT3G52210

Cross-references
  RHEA: 11223
